Cr(OH)3 (cpd17003) in ModelSEED biochemistry

formula H3CrO3, charge 0, mass 103.0

Formed in:
- 1.5 mql7 [outside] + chromate [inside] <=> H2O [inside] + 1.5 Menaquinone 7 [outside] + Cr(OH)3 [inside] (rxn13683)
- 2 H+ [inside] + chromate [inside] + 1.5 methymenaquinol 7 [outside] <=> H2O [inside] + Cr(OH)3 [inside] + 1.5 methylmenaquinone 7 [outside] (rxn13684)
- 1.5 NADH [outside] + 3.5 H+ [inside] + chromate [inside] <=> H2O [inside] + 1.5 NAD [outside] + Cr(OH)3 [inside] (rxn13685)